Reaction: isolithocholate:NAD+ 3-oxidoreductase
KEGG reaction R11144

Equation
Isolithocholate + NAD+ <=> 3-Oxo-5beta-cholanate + NADH + H+

Compounds
- NAD+ (C00003, C21H28N7O14P2)
- NADH (C00004, C21H29N7O14P2)
- H+ (C00080, H)
- 3-Oxo-5beta-cholanate (C03070, C24H38O3)
- Isolithocholate (C17658, C24H40O3)

Substrate-product pairs
- NAD+ / NADH (RC00001)
- 3-Oxo-5beta-cholanate / Isolithocholate (RC00144)

Enzymes
- 3beta-hydroxycholanate 3-dehydrogenase (NAD+) (EC 1.1.1.391)

Comment
- NADP+ (see R11146)
